CWH41 (SGD:S000002995)
Organism: Saccharomyces cerevisiae S288C
Type: Gene Ontology causal activity model

Annotated activities:
- CWH41 has Glc3Man9GlcNAc2 oligosaccharide glucosidase activity [PMID 14680956]
- CWH41 acts in fungal-type cell wall biogenesis [PMID 9430631]
- CWH41 acts in protein N-linked glycosylation [PMID 9363442]
- CWH41 acts in fungal-type cell wall beta-glucan biosynthetic process [PMID 9430631]
Other statements:
- CWH41 (located in endoplasmic reticulum membrane) [PMID 8576053]
- CWH41 (located in fungal-type vacuole) [PMID 26928762]